MNXR129044: reaction in the MetaNetX namespace

Reaction: hexadecanoyl-CoA (MNXM1106160) + taurine (MNXM282) = H(+) (MNXM1) + N-hexadecanoyl-taurine (MNXM63951) + CoA (MNXM727276)
Mass and charge balanced.
Compounds:
- hexadecanoyl-CoA (MNXM1106160; chebi:57379), C37H62N7O17P3S, charge -4, SMILES CCCCCCCCCCCCCCCC(=O)SCCNC(=O)CCNC(=O)[C@H](O)C(C)(C)COP(=O)([O-])OP(=O)([O-])OC[C@H]1O[C@@H](N2C=NC3=C2N=CN=C3N)[C@H](O)[C@@H]1OP(=O)([O-])[O-]
- taurine (MNXM282; chebi:507393), C2H7NO3S, charge 0, SMILES [NH3+]CCS(=O)(=O)[O-]
- H(+) (MNXM1; mnx:PROTON), H, charge 1, SMILES [H+]
- N-hexadecanoyl-taurine (MNXM63951; chebi:132045), C18H36NO4S, charge -1, SMILES CCCCCCCCCCCCCCCC(=O)NCCS(=O)(=O)[O-]
- CoA (MNXM727276; chebi:57287), C21H32N7O16P3S, charge -4, SMILES CC(C)(COP(=O)([O-])OP(=O)([O-])OC[C@H]1O[C@@H](N2C=NC3=C2N=CN=C3N)[C@H](O)[C@@H]1OP(=O)([O-])[O-])[C@@H](O)C(=O)NCCC(=O)NCCS
EC numbers: 2.3.1

The same reaction in each source database:
- Rhea 50108: taurine + hexadecanoyl-CoA = N-hexadecanoyl-taurine + CoA + H(+)
- SABIO-RK 12375: Palmitoyl-CoA + Taurine = Coenzyme A + N-Palmitoyl taurine
